Relations of Homo sapiens TGFB3 in Comparative Toxicogenomics Database, through Pathway Commons
Gene-to-gene relations here were derived automatically, often by joining two papers through a shared chemical. They need not mean that one gene acts on the other.

TGFB3 controls expression of ACAN [PMID 26526931]; CNTN1 [PMID 33713149]; COL2A1 [PMID 26526931]; DLG4 [PMID 33713149]; E2F2 [PMID 33713149]; ESR1 [PMID 26224478]; FBN2 [PMID 24374174]; FN1 [PMID 24374174]; FOS [PMID 26224478]; FOXM1 [PMID 33713149]; FZD10 [PMID 33713149]; GABRA2 [PMID 33713149]; GFAP [PMID 33713149]; GLI1 [PMID 33713149]; GRIA2 [PMID 33713149]; GRIN1 [PMID 33713149]; GRIN2A [PMID 33713149]; GRIN2B [PMID 33713149]; HES3 [PMID 33713149]; HOXB1 [PMID 33713149]; INHBE [PMID 33713149]; LEF1 [PMID 33713149]; MAP2 [PMID 33713149]; MMP13 [PMID 26526931]; RBFOX3 [PMID 33713149].
TGFB3 controls expression of S100B [PMID 33713149]; SCN2A [PMID 33713149]; SLC17A6 [PMID 33713149]; SLC17A7 [PMID 33713149]; SOX9 [PMID 26526931]; TERT [PMID 33713149]; TNC [PMID 24374174]; TUBB3 [PMID 33713149].
TGFB3 has its expression controlled by EGF [PMID 24758408]; ESR1 [PMID 14699072]; INS [PMID 28628672]; TGFB1.
TGFB3 has its state changed by IL1B.
TGFB3 is affected by 17beta-estradiol [PMID 8390853, 10811566, 11331657, 16202921, 17404688, 19484750 and 4 more]; 2,3,7,8-tetrachlorodibenzodioxine [PMID 7755487, 9224809, 9787404, 14728982, 15358164, 17586704 and 3 more]; 3-isobutyl-1-methyl-7H-xanthine [PMID 16997883, 28628672]; 8-Br-cAMP [PMID 16997883]; AM-251 [PMID 27936102]; Aflatoxin B2 alpha [PMID 30157460]; Arsenic [PMID 19962721, 25304211]; Copper [PMID 30911355]; Delta(9)-tetrahydrocannabinol [PMID 18454173]; GW 4064 [PMID 31437187]; N(alpha)-methyl-L-tryptophan [PMID 31054353]; N-Nitrosopyrrolidine [PMID 32234424]; N-acetyl-L-cysteine [PMID 29408318]; N-methyl-4-phenylpyridinium [PMID 25234470]; Phosphorus [PMID 17715259]; Resveratrol [PMID 26526931]; S-(1,2-dichlorovinyl)-L-cysteine [PMID 35811015]; afimoxifene [PMID 21233418]; all-trans-retinoic acid [PMID 23830798, 24374174]; all-trans-retinol [PMID 17225872]; alpha-Zearalanol [PMID 10811566, 11331657]; antimycin A [PMID 33512557]; arsenite(3-) [PMID 31646340]; azoxystrobin [PMID 33512557]; benzo[a]pyrene [PMID 15034205, 22228805, 27901495, 32234424].
TGFB3 is affected by bisphenol A [PMID 11331657, 17052851, 30951980, 32156529, 37581432]; bisphenol F [PMID 28628672]; butyric acid [PMID 17928716]; cadmium atom [PMID 20570719, 29408318, 31646340]; cadmium dichloride [PMID 26138014, 29408318]; calcitriol [PMID 21592394]; chelator [PMID 30911355]; cisplatin [PMID 19561079, 30871063]; cordycepin [PMID 34070360]; cyclosporin A [PMID 27989131]; deguelin [PMID 33512557]; dexamethasone [PMID 16144937, 16997883, 28628672]; diazepam [PMID 19114084]; diazinon [PMID 16758764]; diethylstilbestrol [PMID 10811566, 11331657]; estrogen [PMID 21233418]; ethylparaben [PMID 37690743]; fenbuconazole [PMID 15942997]; fenpyroximate [PMID 33512557]; fluoride salt [PMID 19962721]; fulvestrant [PMID 31646340]; genistein [PMID 11331657]; hydrogen peroxide [PMID 20044591]; hydroquinone O-beta-D-glucopyranoside [PMID 17103032]; indometacin [PMID 28628672].
TGFB3 is affected by medroxyprogesterone acetate [PMID 20843944]; obeticholic acid [PMID 27939613]; ouabain [PMID 28795476]; paricalcitol [PMID 17715259]; phenytoin [PMID 14741686]; picoxystrobin [PMID 33512557]; progesterone [PMID 17404688]; pyrimidifen [PMID 33512557]; raloxifene hydrochloride [PMID 14699072]; rotenone [PMID 33512557]; sodium arsenite [PMID 11241755, 12016162, 29408318, 34032870]; sulforaphane [PMID 31838189]; sunitinib [PMID 31533062]; tebufenpyrad [PMID 33512557]; temozolomide [PMID 31758290]; testosterone [PMID 21592394]; thifluzamide [PMID 33512557]; valproic acid [PMID 29154799].